PathWhiz transport with no transporter recorded (Mus musculus)

PE(18:4(6Z,9Z,12Z,15Z)/22:1(13Z)): Endoplasmic Reticulum Membrane => Mitochondrial membrane
PC(18:4(6Z,9Z,12Z,15Z)/22:1(13Z)): Endoplasmic Reticulum Membrane <=> Mitochondrial membrane
PE(18:4(6Z,9Z,12Z,15Z)/22:2(13Z,16Z)): Mitochondrial Inner Membrane => Mitochondrial membrane
PE(18:4(6Z,9Z,12Z,15Z)/22:2(13Z,16Z)): Endoplasmic Reticulum Membrane => Mitochondrial membrane
PC(18:4(6Z,9Z,12Z,15Z)/22:2(13Z,16Z)): Endoplasmic Reticulum Membrane <=> Mitochondrial membrane
PE(18:4(6Z,9Z,12Z,15Z)/22:4(7Z,10Z,13Z,16Z)): Mitochondrial Inner Membrane => Mitochondrial membrane
PE(18:4(6Z,9Z,12Z,15Z)/22:4(7Z,10Z,13Z,16Z)): Endoplasmic Reticulum Membrane => Mitochondrial membrane
PC(18:4(6Z,9Z,12Z,15Z)/22:4(7Z,10Z,13Z,16Z)): Endoplasmic Reticulum Membrane <=> Mitochondrial membrane
PE(18:4(6Z,9Z,12Z,15Z)/22:5(4Z,7Z,10Z,13Z,16Z)): Mitochondrial Inner Membrane => Mitochondrial membrane
PE(18:4(6Z,9Z,12Z,15Z)/22:5(4Z,7Z,10Z,13Z,16Z)): Endoplasmic Reticulum Membrane => Mitochondrial membrane
PC(18:4(6Z,9Z,12Z,15Z)/22:5(4Z,7Z,10Z,13Z,16Z)): Endoplasmic Reticulum Membrane <=> Mitochondrial membrane
PE(18:4(6Z,9Z,12Z,15Z)/22:5(7Z,10Z,13Z,16Z,19Z)): Mitochondrial Inner Membrane => Mitochondrial membrane
PE(18:4(6Z,9Z,12Z,15Z)/22:5(7Z,10Z,13Z,16Z,19Z)): Endoplasmic Reticulum Membrane => Mitochondrial membrane
PC(18:4(6Z,9Z,12Z,15Z)/22:5(7Z,10Z,13Z,16Z,19Z)): Endoplasmic Reticulum Membrane <=> Mitochondrial membrane
PE(18:4(6Z,9Z,12Z,15Z)/22:6(4Z,7Z,10Z,13Z,16Z,19Z)): Mitochondrial Inner Membrane => Mitochondrial membrane
PE(18:4(6Z,9Z,12Z,15Z)/22:6(4Z,7Z,10Z,13Z,16Z,19Z)): Endoplasmic Reticulum Membrane => Mitochondrial membrane
PC(18:4(6Z,9Z,12Z,15Z)/22:6(4Z,7Z,10Z,13Z,16Z,19Z)): Endoplasmic Reticulum Membrane <=> Mitochondrial membrane
PE(18:4(6Z,9Z,12Z,15Z)/24:0): Mitochondrial Inner Membrane => Mitochondrial membrane
PE(18:4(6Z,9Z,12Z,15Z)/24:0): Endoplasmic Reticulum Membrane => Mitochondrial membrane
PC(18:4(6Z,9Z,12Z,15Z)/24:0): Endoplasmic Reticulum Membrane <=> Mitochondrial membrane
PE(18:4(6Z,9Z,12Z,15Z)/24:1(15Z)): Mitochondrial Inner Membrane => Mitochondrial membrane
PE(18:4(6Z,9Z,12Z,15Z)/24:1(15Z)): Endoplasmic Reticulum Membrane => Mitochondrial membrane
PC(18:4(6Z,9Z,12Z,15Z)/24:1(15Z)): Endoplasmic Reticulum Membrane <=> Mitochondrial membrane
PE(20:0/20:0): Mitochondrial Inner Membrane => Mitochondrial membrane
PE(20:0/20:0): Endoplasmic Reticulum Membrane => Mitochondrial membrane
PC(20:0/20:0): Endoplasmic Reticulum Membrane <=> Mitochondrial membrane
PE(20:0/20:1(11Z)): Mitochondrial Inner Membrane => Mitochondrial membrane
PE(20:0/20:1(11Z)): Endoplasmic Reticulum Membrane => Mitochondrial membrane
PC(20:0/20:1(11Z)): Endoplasmic Reticulum Membrane <=> Mitochondrial membrane
PE(20:0/20:2(11Z,14Z)): Mitochondrial Inner Membrane => Mitochondrial membrane
PE(20:0/20:2(11Z,14Z)): Endoplasmic Reticulum Membrane => Mitochondrial membrane
PC(20:0/20:2(11Z,14Z)): Endoplasmic Reticulum Membrane <=> Mitochondrial membrane
PE(20:0/20:3(5Z,8Z,11Z)): Mitochondrial Inner Membrane => Mitochondrial membrane
PE(20:0/20:3(5Z,8Z,11Z)): Endoplasmic Reticulum Membrane => Mitochondrial membrane
PC(20:0/20:3(5Z,8Z,11Z)): Endoplasmic Reticulum Membrane <=> Mitochondrial membrane
PE(20:0/20:3(8Z,11Z,14Z)): Mitochondrial Inner Membrane => Mitochondrial membrane
PE(20:0/20:3(8Z,11Z,14Z)): Endoplasmic Reticulum Membrane => Mitochondrial membrane
PC(20:0/20:3(8Z,11Z,14Z)): Endoplasmic Reticulum Membrane <=> Mitochondrial membrane
PE(20:0/20:4(5Z,8Z,11Z,14Z)): Mitochondrial Inner Membrane => Mitochondrial membrane
PE(20:0/20:4(5Z,8Z,11Z,14Z)): Endoplasmic Reticulum Membrane => Mitochondrial membrane
PC(20:0/20:4(5Z,8Z,11Z,14Z)): Endoplasmic Reticulum Membrane <=> Mitochondrial membrane
PE(20:0/20:4(8Z,11Z,14Z,17Z)): Mitochondrial Inner Membrane => Mitochondrial membrane
PE(20:0/20:4(8Z,11Z,14Z,17Z)): Endoplasmic Reticulum Membrane => Mitochondrial membrane
PC(20:0/20:4(8Z,11Z,14Z,17Z)): Endoplasmic Reticulum Membrane <=> Mitochondrial membrane
PE(20:0/20:5(5Z,8Z,11Z,14Z,17Z)): Mitochondrial Inner Membrane => Mitochondrial membrane
PE(20:0/20:5(5Z,8Z,11Z,14Z,17Z)): Endoplasmic Reticulum Membrane => Mitochondrial membrane
PC(20:0/20:5(5Z,8Z,11Z,14Z,17Z)): Endoplasmic Reticulum Membrane <=> Mitochondrial membrane
PE(20:0/22:0): Mitochondrial Inner Membrane => Mitochondrial membrane
PE(20:0/22:0): Endoplasmic Reticulum Membrane => Mitochondrial membrane
PC(20:0/22:0): Endoplasmic Reticulum Membrane <=> Mitochondrial membrane
PE(20:0/22:1(13Z)): Mitochondrial Inner Membrane => Mitochondrial membrane
PE(20:0/22:1(13Z)): Endoplasmic Reticulum Membrane => Mitochondrial membrane
PC(20:0/22:1(13Z)): Endoplasmic Reticulum Membrane <=> Mitochondrial membrane
PE(20:0/22:2(13Z,16Z)): Mitochondrial Inner Membrane => Mitochondrial membrane
PE(20:0/22:2(13Z,16Z)): Endoplasmic Reticulum Membrane => Mitochondrial membrane
PC(20:0/22:2(13Z,16Z)): Endoplasmic Reticulum Membrane <=> Mitochondrial membrane
PE(20:0/22:4(7Z,10Z,13Z,16Z)): Mitochondrial Inner Membrane => Mitochondrial membrane
PE(20:0/22:4(7Z,10Z,13Z,16Z)): Endoplasmic Reticulum Membrane => Mitochondrial membrane
PC(20:0/22:4(7Z,10Z,13Z,16Z)): Endoplasmic Reticulum Membrane <=> Mitochondrial membrane
PE(20:0/22:5(4Z,7Z,10Z,13Z,16Z)): Mitochondrial Inner Membrane => Mitochondrial membrane
PE(20:0/22:5(4Z,7Z,10Z,13Z,16Z)): Endoplasmic Reticulum Membrane => Mitochondrial membrane
PC(20:0/22:5(4Z,7Z,10Z,13Z,16Z)): Endoplasmic Reticulum Membrane <=> Mitochondrial membrane
PE(20:0/22:5(7Z,10Z,13Z,16Z,19Z)): Mitochondrial Inner Membrane => Mitochondrial membrane
PE(20:0/22:5(7Z,10Z,13Z,16Z,19Z)): Endoplasmic Reticulum Membrane => Mitochondrial membrane
PC(20:0/22:5(7Z,10Z,13Z,16Z,19Z)): Endoplasmic Reticulum Membrane <=> Mitochondrial membrane
PE(20:0/22:6(4Z,7Z,10Z,13Z,16Z,19Z)): Mitochondrial Inner Membrane => Mitochondrial membrane
PE(20:0/22:6(4Z,7Z,10Z,13Z,16Z,19Z)): Endoplasmic Reticulum Membrane => Mitochondrial membrane
PC(20:0/22:6(4Z,7Z,10Z,13Z,16Z,19Z)): Endoplasmic Reticulum Membrane <=> Mitochondrial membrane
PE(20:0/24:0): Mitochondrial Inner Membrane => Mitochondrial membrane
PE(20:0/24:0): Endoplasmic Reticulum Membrane => Mitochondrial membrane
PC(20:0/24:0): Endoplasmic Reticulum Membrane <=> Mitochondrial membrane
PE(20:0/24:1(15Z)): Mitochondrial Inner Membrane => Mitochondrial membrane
PE(20:0/24:1(15Z)): Endoplasmic Reticulum Membrane => Mitochondrial membrane
PC(20:0/24:1(15Z)): Endoplasmic Reticulum Membrane <=> Mitochondrial membrane
PE(20:1(11Z)/20:1(11Z)): Mitochondrial Inner Membrane => Mitochondrial membrane
PE(20:1(11Z)/20:1(11Z)): Endoplasmic Reticulum Membrane => Mitochondrial membrane
PC(20:1(11Z)/20:1(11Z)): Endoplasmic Reticulum Membrane <=> Mitochondrial membrane
PE(20:1(11Z)/20:2(11Z,14Z)): Mitochondrial Inner Membrane => Mitochondrial membrane
PE(20:1(11Z)/20:2(11Z,14Z)): Endoplasmic Reticulum Membrane => Mitochondrial membrane
PC(20:1(11Z)/20:2(11Z,14Z)): Endoplasmic Reticulum Membrane <=> Mitochondrial membrane
PE(20:1(11Z)/20:3(5Z,8Z,11Z)): Mitochondrial Inner Membrane => Mitochondrial membrane
PE(20:1(11Z)/20:3(5Z,8Z,11Z)): Endoplasmic Reticulum Membrane => Mitochondrial membrane
PC(20:1(11Z)/20:3(5Z,8Z,11Z)): Endoplasmic Reticulum Membrane <=> Mitochondrial membrane
PE(20:1(11Z)/20:3(8Z,11Z,14Z)): Mitochondrial Inner Membrane => Mitochondrial membrane
PE(20:1(11Z)/20:3(8Z,11Z,14Z)): Endoplasmic Reticulum Membrane => Mitochondrial membrane
PC(20:1(11Z)/20:3(8Z,11Z,14Z)): Endoplasmic Reticulum Membrane <=> Mitochondrial membrane
PE(20:1(11Z)/20:4(5Z,8Z,11Z,14Z)): Mitochondrial Inner Membrane => Mitochondrial membrane
PE(20:1(11Z)/20:4(5Z,8Z,11Z,14Z)): Endoplasmic Reticulum Membrane => Mitochondrial membrane
PC(20:1(11Z)/20:4(5Z,8Z,11Z,14Z)): Endoplasmic Reticulum Membrane <=> Mitochondrial membrane
PE(20:1(11Z)/20:4(8Z,11Z,14Z,17Z)): Mitochondrial Inner Membrane => Mitochondrial membrane
PE(20:1(11Z)/20:4(8Z,11Z,14Z,17Z)): Endoplasmic Reticulum Membrane => Mitochondrial membrane
PC(20:1(11Z)/20:4(8Z,11Z,14Z,17Z)): Endoplasmic Reticulum Membrane <=> Mitochondrial membrane
PE(20:1(11Z)/20:5(5Z,8Z,11Z,14Z,17Z)): Mitochondrial Inner Membrane => Mitochondrial membrane
PE(20:1(11Z)/20:5(5Z,8Z,11Z,14Z,17Z)): Endoplasmic Reticulum Membrane => Mitochondrial membrane
PC(20:1(11Z)/20:5(5Z,8Z,11Z,14Z,17Z)): Endoplasmic Reticulum Membrane <=> Mitochondrial membrane
PE(20:1(11Z)/22:0): Mitochondrial Inner Membrane => Mitochondrial membrane
PE(20:1(11Z)/22:0): Endoplasmic Reticulum Membrane => Mitochondrial membrane
PC(20:1(11Z)/22:0): Endoplasmic Reticulum Membrane <=> Mitochondrial membrane
PE(20:1(11Z)/22:1(13Z)): Mitochondrial Inner Membrane => Mitochondrial membrane
PE(20:1(11Z)/22:1(13Z)): Endoplasmic Reticulum Membrane => Mitochondrial membrane
PC(20:1(11Z)/22:1(13Z)): Endoplasmic Reticulum Membrane <=> Mitochondrial membrane
PE(20:1(11Z)/22:2(13Z,16Z)): Mitochondrial Inner Membrane => Mitochondrial membrane